Transport, mitochondrial in Saccharomyces cerevisiae S288C
Subsystem of OptFlux repository model iTO977, a genome-scale metabolic model of Saccharomyces cerevisiae S288C. It holds 70 reactions and 22 genes.

1. Transport of phosphatidate, mitochondrial (U142_)
   phosphatidate_C5H7O8PR2 [cytoplasm] ⇌ phosphatidate_C5H7O8PR2 [mitochondrion]

2. Transport of (R)-mevalonate, mitochondrial (U141_)
   (R)-mevalonate_C6H12O4 [cytoplasm] ⇌ (R)-mevalonate_C6H12O4 [mitochondrion]

3. Transport of (S)-3-hydroxy-3-methylglutaryl-CoA, mitochondrial (U140_)
   (S)-3-hydroxy-3-methylglutaryl-CoA_C27H44N7O20P3S [cytoplasm] ⇌ (S)-3-hydroxy-3-methylglutaryl-CoA_C27H44N7O20P3S [mitochondrion]

4. Transport of dihydrofolate, mitochondrial (U146_)
   dihydrofolate_C19H21N7O6 [cytoplasm] ⇌ dihydrofolate_C19H21N7O6 [mitochondrion]

5. Transport of 5-phospho-alpha-D-ribose 1-diphosphate, mitochondrial (U145_)
   5-phospho-alpha-D-ribose 1-diphosphate_C5H13O14P3 [cytoplasm] ⇌ 5-phospho-alpha-D-ribose 1-diphosphate_C5H13O14P3 [mitochondrion]

6. Transport of adenine, mitochondrial (U144_)
   adenine_C5H5N5 [cytoplasm] ⇌ adenine_C5H5N5 [mitochondrion]

7. Transport of pantetheine 4'-phosphate, mitochondrial (U143_)
   pantetheine 4'-phosphate_C11H23N2O7PS [cytoplasm] ⇌ pantetheine 4'-phosphate_C11H23N2O7PS [mitochondrion]

8. Mitochondrial carnitine carrier (CRC1)
   carnitinium_C7H15NO3 [mitochondrion] + O-acetylcarnitine_C9H17NO4 [cytoplasm] → carnitinium_C7H15NO3 [cytoplasm] + O-acetylcarnitine_C9H17NO4 [mitochondrion]
   Genes: CRC1

9. Acyl-[acyl-carrier-protein] transporter, mitochondrial (UAcyl_4_1)
   octanoyl-[acp] [cytoplasm] ⇌ octanoyl-[acp] [mitochondrion]

10. Mitochondrial aspartate-glutamate transporter AGC1 (AGC1_2)
   L-aspartate_C4H7NO4 [cytoplasm] ⇌ L-aspartate_C4H7NO4 [mitochondrion] + H(+) [mitochondrion]
   Genes: AGC1

11. Mitochondrial aspartate-glutamate transporter AGC1 (AGC1_1)
   L-glutamate_C5H9NO4 [cytoplasm] ⇌ glutamate_C5H9NO4 [mitochondrion] + H(+) [mitochondrion]
   Genes: AGC1

12. Tricarboxylate transport protein (CTP1_3)
   citrate_C6H8O7 [cytoplasm] + isocitrate_C6H8O7 [mitochondrion] ⇌ isocitrate_C6H8O7 [cytoplasm] + citrate_C6H8O7 [mitochondrion]
   Genes: CTP1

13. Tricarboxylate transport protein (CTP1_2)
   citrate_C6H8O7 [cytoplasm] + phosphoenolpyruvate_C3H5O6P [mitochondrion] ⇌ phosphoenolpyruvate_C3H5O6P [cytoplasm] + citrate_C6H8O7 [mitochondrion]
   Genes: CTP1

14. Tricarboxylate transport protein (CTP1_1)
   malate_C4H6O5 [mitochondrion] + citrate_C6H8O7 [cytoplasm] ⇌ malate_C4H6O5 [cytoplasm] + citrate_C6H8O7 [mitochondrion]
   Genes: CTP1

15. Mitochondrial dicarboxylate transporter (DIC1_2)
   phosphate_H3O4P [mitochondrion] + malate_C4H6O5 [cytoplasm] ⇌ malate_C4H6O5 [mitochondrion] + phosphate_H3O4P [cytoplasm]
   Genes: DIC1

16. Mitochondrial dicarboxylate transporter (DIC1_1)
   succinate_C4H6O4 [mitochondrion] + malate_C4H6O5 [cytoplasm] ⇌ malate_C4H6O5 [mitochondrion] + succinate_C4H6O4 [cytoplasm]
   Genes: DIC1

17. Succinate/fumarate mitochondrial transporter (SFC1)
   fumarate_C4H4O4 [mitochondrion] + succinate_C4H6O4 [cytoplasm] → succinate_C4H6O4 [mitochondrion] + fumarate_C4H4O4 [cytoplasm]
   Genes: SFC1

18. Mitochondrial dicarboxylate transporter (DIC1_3)
   phosphate_H3O4P [mitochondrion] + succinate_C4H6O4 [cytoplasm] ⇌ succinate_C4H6O4 [mitochondrion] + phosphate_H3O4P [cytoplasm]
   Genes: DIC1

19. Mitochondrial phosphate carrier protein 2 (YER053C)
   phosphate_H3O4P [cytoplasm] + hydroxide_H2O [mitochondrion] ⇌ phosphate_H3O4P [mitochondrion]
   Genes: PIC2

20. Transport of malonate, mitochondrial (U130_)
   phosphate_H3O4P [mitochondrion] + malonate_C3H4O4 [cytoplasm] ⇌ malonate_C3H4O4 [mitochondrion] + phosphate_H3O4P [cytoplasm]

21. Mitochondrial phosphate carrier protein (MIR1)
   phosphate_H3O4P [cytoplasm] ⇌ phosphate_H3O4P [mitochondrion] + H(+) [mitochondrion]
   Genes: MIR1

22. ADP,ATP carrier protein 1 (AAC1)
   ATP_C10H16N5O13P3 [mitochondrion] + phosphate_H3O4P [cytoplasm] + ADP_C10H15N5O10P2 [cytoplasm] → phosphate_H3O4P [mitochondrion] + H(+) [mitochondrion] + ATP_C10H16N5O13P3 [cytoplasm] + ADP_C10H15N5O10P2 [mitochondrion]
   Genes: (PET9 or AAC3) or AAC1

23. Fumarate reductase (YEL047C), EC 1.3.1.6
   FADH2_C27H35N9O15P2 [mitochondrion] + fumarate_C4H4O4 [cytoplasm] → succinate_C4H6O4 [cytoplasm] + FAD_C27H33N9O15P2 [mitochondrion]
   Genes: FRD1

24. Transport of 3-methyl-2-oxobutanoate, mitochondrial (U137_)
   3-methyl-2-oxobutanoate_C5H8O3 [cytoplasm] ⇌ 3-methyl-2-oxobutanoate_C5H8O3 [mitochondrion]

25. Transport of riboflavin, mitochondrial (U138_)
   riboflavin_C17H20N4O6 [cytoplasm] ⇌ riboflavin_C17H20N4O6 [mitochondrion]

26. Transport of glutamate, mitochondrial (U135_)
   L-glutamate_C5H9NO4 [cytoplasm] + hydroxide_H2O [mitochondrion] → glutamate_C5H9NO4 [mitochondrion]

27. Transport of (R)-2-oxoisovalerate, mitochondrial (U136_)
   (R)-3-methyl-2-oxobutanoate_C5H8O3 [cytoplasm] ⇌ (R)-3-methyl-2-oxobutanoate_C5H8O3 [mitochondrion]

28. Mitochondrial ornithine carrier protein (ORT1)
   L-ornithine_C5H12N2O2 [cytoplasm] + H(+) [mitochondrion] ⇌ L-ornithine_C5H12N2O2 [mitochondrion]
   Genes: ORT1

29. Transport of dethiobiotin, mitochondrial (U139_)
   dethiobiotin_C10H18N2O3 [cytoplasm] ⇌ dethiobiotin_C10H18N2O3 [mitochondrion]

30. Acyl-[acyl-carrier-protein] transporter, mitochondrial (UAcyl_1_1)
   acetyl-[acp] [cytoplasm] ⇌ acetyl-[acp] [mitochondrion]

31. Mitochondrial oxaloacetate transport protein (OAC1)
   oxaloacetate_C4H4O5 [cytoplasm] ⇌ H(+) [mitochondrion] + oxaloacetate_C4H4O5 [mitochondrion]
   Genes: OAC1

32. Acyl-[acyl-carrier-protein] transporter, mitochondrial (UAcyl_8_2)
   stearoyl-[acp] [mitochondrion] ⇌ stearoyl-[acp] [cytoplasm]

33. Acyl-[acyl-carrier-protein] transporter, mitochondrial (UAcyl_8_1)
   hexadecanoyl-[acp] [cytoplasm] ⇌ hexadecanoyl-[acp] [mitochondrion]

34. Transport of S-adenosyl-L-homocysteine, mitochondrial (U150_)
   S-adenosyl-L-homocysteine_C14H20N6O5S [cytoplasm] ⇌ S-adenosyl-L-homocysteine_C14H20N6O5S [mitochondrion]

35. Transport of CO2, mitochondrial (U110_)
   CO2_CO2 [cytoplasm] ⇌ CO2_CO2 [mitochondrion]

36. Acyl-[acyl-carrier-protein] transporter, mitochondrial (UAcyl_5_1)
   decanoyl-[acp] [cytoplasm] ⇌ decanoyl-[acp] [mitochondrion]

37. Transport of pyridine-2,3-dicarboxylate, mitochondrial (U147_)
   quinolinate_C7H5NO4 [cytoplasm] ⇌ quinolinate_C7H5NO4 [mitochondrion]

38. Transport of S-adenosyl-L-methionine, mitochondrial (U149_)
   S-adenosyl-L-methionine_C15H22N6O5S [cytoplasm] ⇌ S-adenosyl-L-methionine_C15H22N6O5S [mitochondrion]
   Genes: PET8

39. Transport of O2, mitochondrial (U109_)
   oxygen [cytoplasm] ⇌ oxygen [mitochondrion]

40. Transport of 3-methyl-2-oxopentanoate, mitochondrial (U137b_)
   3-methyl-2-oxopentanoate_C6H10O3 [cytoplasm] ⇌ 3-methyl-2-oxopentanoate_C6H10O3 [mitochondrion]

41. Transport of acetate, mitochondrial (U122_)
   acetate_C2H4O2 [mitochondrion] ⇌ acetate_C2H4O2 [cytoplasm]

42. Transport of CMP, mitochondrial (U121_)
   CMP_C9H14N3O8P [mitochondrion] ⇌ CMP_C9H14N3O8P [cytoplasm]

43. Mitochondrial 2-oxodicarboxylate carrier 1 (ODC1)
   oxaloglutarate_C7H8O7 [cytoplasm] + 2-oxoglutarate_C5H6O5 [mitochondrion] ⇌ 2-oxoglutarate_C5H6O5 [cytoplasm] + oxaloglutarate_C7H8O7 [mitochondrion]
   Genes: ((YMC2 or ODC2) or ODC1) or YMC1

44. Transport of L-proline, mitochondrial (U120_)
   L-proline_C5H9NO2 [mitochondrion] ⇌ L-proline_C5H9NO2 [cytoplasm]

45. Acyl-[acyl-carrier-protein] transporter, mitochondrial (UAcyl_2_1)
   butyryl-[acp] [cytoplasm] ⇌ butyryl-[acp] [mitochondrion]

46. Mitochondrial thiamine pyrophosphate carrier 1 (TPC1)
   thiamin diphosphate_C12H18N4O7P2S [cytoplasm] → thiamin diphosphate_C12H18N4O7P2S [mitochondrion]
   Genes: TPC1

47. Mitochondrial FAD carrier protein FLX1 (FLX1)
   FAD_C27H33N9O15P2 [cytoplasm] + FMN_C17H21N4O9P [mitochondrion] → FMN_C17H21N4O9P [cytoplasm] + FAD_C27H33N9O15P2 [mitochondrion]
   Genes: FLX1

48. Acyl-[acyl-carrier-protein] transporter, mitochondrial (UAcyl_6_1)
   dodecanoyl-[acp] [cytoplasm] ⇌ dodecanoyl-[acp] [mitochondrion]

49. Transport of 4-methyl-2-oxopentanoate, mitochondrial (U119_)
   4-methyl-2-oxopentanoate_C6H10O3 [mitochondrion] ⇌ 4-methyl-2-oxopentanoate_C6H10O3 [cytoplasm]

50. Transport of glycine, mitochondrial (U117_)
   glycine_C2H5NO2 [mitochondrion] ⇌ glycine_C2H5NO2 [cytoplasm]

51. Transport of 3-isopropylmalate, mitochondrial (U118_)
   3-isopropylmalate_C7H12O5 [mitochondrion] ⇌ 3-isopropylmalate_C7H12O5 [cytoplasm]

52. Transport of 5,10-methylenetetrahydrofolate, mitochondrial (U115_)
   5,10-methylenetetrahydrofolate_C20H23N7O6 [mitochondrion] ⇌ 5,10-methylenetetrahydrofolate_C20H23N7O6 [cytoplasm]

53. Transport of L-serine, mitochondrial (U116_)
   L-serine_C3H7NO3 [mitochondrion] ⇌ L-serine_C3H7NO3 [cytoplasm]

54. Transport of methane, mitochondrial (U113_)
   methane_CH4 [cytoplasm] ⇌ methane_CH4 [mitochondrion]

55. Transport of tetrahydrofolate, mitochondrial (U114_)
   tetrahydrofolate_C19H23N7O6 [mitochondrion] ⇌ tetrahydrofolate_C19H23N7O6 [cytoplasm]

56. Transport of ethanol, mitochondrial (U111_)
   ethanol_C2H6O [cytoplasm] ⇌ ethanol_C2H6O [mitochondrion]

57. Transport of NH3, mitochondrial (U112_)
   NH3_H3N [cytoplasm] ⇌ NH3_H3N [mitochondrion]

58. Acyl-[acyl-carrier-protein] transporter, mitochondrial (UAcyl_3_1)
   hexanoyl-[acp] [cytoplasm] ⇌ hexanoyl-[acp] [mitochondrion]

59. Transport of (R)-lactate, mitochondrial (U132_)
   (R)-lactate_C3H6O3 [cytoplasm] ⇌ (R)-lactate_C3H6O3 [mitochondrion] + H(+) [mitochondrion]

60. Transport of 2-isopropylmalate, mitochondrial (U131_)
   2-isopropylmalate_C7H12O5 [cytoplasm] ⇌ 2-isopropylmalate_C7H12O5 [mitochondrion]

61. Transport of pyruvate, mitochondrial (U133_)
   pyruvate_C3H4O3 [cytoplasm] ⇌ pyruvate_C3H4O3 [mitochondrion] + H(+) [mitochondrion]

62. NAD+ transporter, mitochondrial (YIA6)
   NAD(+)_C21H27N7O14P2 [cytoplasm] → NAD(+)_C21H27N7O14P2 [mitochondrion]
   Genes: YEA6 or YIA6 Closed in the default model.

63. Acyl-[acyl-carrier-protein] transporter, mitochondrial (UAcyl_7_1)
   tetradecanoyl-[acp] [cytoplasm] ⇌ tetradecanoyl-[acp] [mitochondrion]

64. Transport of sulfate, mitochondrial (U127_)
   sulfate_H2O4S [cytoplasm] → sulfate_H2O4S [mitochondrion] + H(+) [mitochondrion]

65. Transport of L-threonine, mitochondrial (U128_)
   L-threonine_C4H9NO3 [mitochondrion] ⇌ L-threonine_C4H9NO3 [cytoplasm]

66. Transport of 2-oxoadipate, mitochondrial (U129_)
   2-oxoadipate_C6H8O5 [mitochondrion] → 2-oxoadipate_C6H8O5 [cytoplasm]

67. Transport of O-acetylcarnitine, mitochondrial (U123_)
   O-acetylcarnitine_C9H17NO4 [cytoplasm] → O-acetylcarnitine_C9H17NO4 [mitochondrion]

68. Transport of carnitine, mitochondrial (U124_)
   carnitinium_C7H15NO3 [mitochondrion] → carnitinium_C7H15NO3 [cytoplasm]

69. Transport of 2-acetolactate, mitochondrial (U125_)
   2-acetolactate_C5H8O4 [cytoplasm] ⇌ 2-acetolactate_C5H8O4 [mitochondrion]

70. Transport of acetoacetate, mitochondrial (U126_)
   acetoacetate_C4H6O3 [cytoplasm] ⇌ acetoacetate_C4H6O3 [mitochondrion]

Genes: CRC1, AGC1, CTP1, ORT1, OAC1, PET8, PIC2, SFC1, YMC2, ODC2, ODC1, YMC1, TPC1, FLX1, FRD1, YEA6, YIA6, MIR1, PET9, AAC3, AAC1, DIC1